Organism: Homo sapiens

Regulation collected from pathway and interaction resources:
1. PRKCA (Protein kinase C alpha type) acts on [this gene product] [PhosphoSite; PMID 27161321]
2. SATB2 (DNA-binding protein SATB2) represses transcription of [this gene product] [ExTRI, Pavlidis2021, SIGNOR; PMID 18255030, 18255031, 31666685]
3. FOXP3 (Forkhead box protein P3) regulates transcription of [this gene product] [HTRIdb; PMID 20554955]
4. NOTCH1 (Neurogenic locus notch homolog protein 1) induces transcription of [this gene product] [SIGNOR; PMID 22577461]
5. hsa-miR-17-3p;hsa-miR-17* targets the mRNA of [this gene product] [miRTarBase; PMID 32255245]
6. Phosphorylation at Ser2 by PRKCA [PhosphoSite]
7. Binding partners, no direction known: HDAC1 [HINT, InnateDB, IntAct, SPIKE; PMID 16091750, 17245431, 23752268, 33961781]; HDAC2 [HINT, InnateDB, IntAct, SPIKE; PMID 16091750, 17245431, 23752268, 33961781]; MBD3 [HINT, InnateDB; PMID 16091750, 33961781]; MTA1 [HINT, InnateDB; PMID 16091750, 33961781]; MTA2 [HINT, InnateDB; PMID 16091750, 33961781]; NR2F1 [HINT, HPRD, Lit-BM-17; PMID 10744719, 15849318]; SUV39H1 [HPRD, SPIKE; PMID 17245431]

Intercellular roles and location: intracellular

Target: BCL11B
Identifier: Q9C0K0
Protein name: B-cell lymphoma/leukemia 11B